Reaction: H2O + acetylated Chitosan <-> Acetate + Chitosan (SABIO-RK)

Helicobacter pylori: peptidoglycan-N-acetylglucosamine deacetylase (EC 3.5.1.104), pgdA (O25080). Source: Biochemical Characterization of Hypothetical Proteins from Helicobacter pylori (PMID 23825549).
  - acetylated Chitosan + H2O => Acetate + Chitosan; rate law Michaelis-Menten; pH 8, 30 °C; kcat 16.13 ± 0.2167 s^-1, Km(acetylated Chitosan) 0.00085 ± 0.00011 M, concentration(unknown compound) 0 to 1.2e-08 M, kcat/Km(acetylated Chitosan) 1.89e+04 M^-1 s^-1, Vmax 8.35e-05 ± 3.5e-06 M s^-1, concentration(acetylated Chitosan) 0 to 100 mg/ml